MNXR159910: O-antigen group O:35 polymerase yielding a very long O antigen chain length (100 repeat units)

Reaction: Periplasmic O antigen group O:35 polysaccharide with a very long chain length (100 repeat units) + 99 undecaprenyl diphosphate = 100 Periplasmic O antigen group O:35 repeat unit on undecaprenyl diphosphate carrier
Not balanced or not checked.
Compounds:
- Periplasmic O antigen group O:35 polysaccharide with a very long chain length (100 repeat units) (MNXM1092321; biggM:OA35_VL)
- undecaprenyl diphosphate (MNXM1364680; chebi:53042), C55H92O7P2, charge 0, SMILES CC(C)=CCCC(C)=CCCC(C)=CCCC(C)=CCCC(C)=CCCC(C)=CCCC(C)=CCCC(C)=CCCC(C)=CCCC(C)=CCCC(C)=CCOP(=O)(O)OP(=O)(O)O
- Periplasmic O antigen group O:35 repeat unit on undecaprenyl diphosphate carrier (MNXM1094370; biggM:udcdpglcnac_a1_3_gal_a1_4_glc_a1_3col_a1_6col)

The same reaction in each source database:
- BiGG OA35PVL (O-antigen group O:35 polymerase yielding a very long O antigen chain length (100 repeat units)): 99 Undecaprenyl diphosphate + Periplasmic O antigen group O:35 polysaccharide with a very long chain length (100 repeat units) = 100 Periplasmic O antigen group O:35 repeat unit on undecaprenyl diphosphate carrier
